fluorotelomer phosphate diesters
Danio rerio, Comparative Toxicogenomics Database, MeSH C000720073

Fluorotelomer phosphate diesters binds to protein:
- pparaa, pparg (PMID 38412642)

Fluorotelomer phosphate diesters results in increased expression of mRNA:
- pparaa, pparg (PMID 38412642)

Fluorotelomer phosphate diesters results in increased expression of protein:
- pparaa, pparg (PMID 38412642)

Effects on cell and tissue processes:
- [fluorotelomer phosphate diesters results in decreased lipid homeostasis] which results in increased abundance of Cholesterol, in Embryo, Nonmammalian, Liver (PMID 38412642)
- [fluorotelomer phosphate diesters results in decreased lipid homeostasis] which results in increased abundance of Triglycerides, in Liver (PMID 38412642)
- fluorotelomer phosphate diesters results in decreased liver development, in Embryo, Nonmammalian, Liver (PMID 38412642)
